Pathway figure: INS-INSR and IRS-PI3K interactions in insulin signaling (a), and the effect of SOCS on insulin signaling (b)
Paper: Relation extraction for biological pathway construction using node2vec. Munui Kim, et al. BMC Bioinformatics. 2018;19(Suppl 8):206. PMC5998757, F3
Possible Homo sapiens genes, matched automatically to the figure's text: IRS1, PIK3R5, PIK3CD, IRS4, PIK3R6, SOCS3, PIK3R4, PIK3CB, PIK3CA, IRS2, CISH, PIK3CG, PIK3R3

Caption: INS-INSR and IRS-PI3K interactions in insulin signaling (a), and the effect of SOCS on insulin signaling (b). Adapted from “Diabetes and suppressors of cytokine signaling proteins,” by S. G. Rønn, N. Billestrup and T. Mandrup-Poulsen, 2007, Diabetes, 56(2), 541–548, p
